Curated chemical-gene interactions, Comparative Toxicogenomics Database
Organism: Rattus norvegicus

Interactions in context:
- the compound inhibits the reaction [3'-O-(4-benzoyl)benzoyladenosine 5'-triphosphate results in increased activity of P2RX7 protein] (PMID 27481062)

Effects on cell and tissue processes:
- the compound inhibits the reaction [[3'-O-(4-benzoyl)benzoyladenosine 5'-triphosphate results in increased activity of P2RX7 protein] which affects calcium ion homeostasis], in HEK293 Cells (PMID 27481062)

Compound: ZINC09315614 (MeSH C000618335)
